OR7E19P (Homo sapiens): relations recorded in Comparative Toxicogenomics Database

OR7E19P is affected by Resveratrol [PMID 23557933].